Airway Smooth Muscle Growth in Asthma
Airway Smooth Muscle Growth in Asthma. J. Kelley Bentley, et al. Proc Am Thorac Soc. 2008 Jan 1;5(1):89-96. PMC2645305, F3

Signaling intermediates and eukaryotic translation initiation factors regulating cell size and contractile protein expression. The eIF4E and eIF2 pathways regulate the efficiency of translation, whereas the p70 ribosomal S6 kinase pathway regulates translational capacity by increasing the synthesis of ribosomes.

Possible Homo sapiens genes, matched automatically to the figure's text: TSC2, RHEB, GSK3B, MTOR, ELF2, EIF4E, MT-TA
